A drug

Properties
  Formula: C3H5N3O9
  Exact mass: 227.0026
  Mol weight: 227.09

Efficacy
  Antihypertensive, Vasodilator (coronary)

Diseases
  Coronary artery disease
  Angina pectoris
  Acute myocardial infarction

Class
  Cardiovascular agent
  DG01657  Nitrovasodilator
  DG03231  Antihypertensive

The drug described above: Nitroglycerin (JP18/USP)
KEGG drug D00515
Also called: Glyceryl trinitrate; Minitran (TN); Nitro-bid (TN); Nitro-dur (TN); Nitromist (TN); Transderm-nitro (TN)

Products
  NITRO-BID (Savage Laboratories a division of Fougera Pharmaceuticals), NITROGLYCERIN (A-S Medication Solutions), NITROGLYCERIN (A-S Medication Solutions), NITROGLYCERIN (Advagen Pharma), NITROGLYCERIN (American Regent), NITROGLYCERIN (Aurobindo Pharma Limited), NITROGLYCERIN (Cosette Pharmaceuticals), NITROGLYCERIN (Dr. Reddys Laboratories), NITROGLYCERIN (Encube Ethicals), NITROGLYCERIN (Encube Ethicals), NITROGLYCERIN (Glenmark Pharmaceuticals), NITROGLYCERIN (Golden State Medical Supply), NITROGLYCERIN (HF Acquisition Co LLC), NITROGLYCERIN (HF Acquisition Co LLC), NITROGLYCERIN (HF Acquisition Co LLC), NITROGLYCERIN (HF Acquisition Co LLC), NITROGLYCERIN (Henry Schein), NITROGLYCERIN (Lifestar Pharma LLC), NITROGLYCERIN (Medical Purchasing Solutions), NITROGLYCERIN (Medical Purchasing Solutions), NITROGLYCERIN (Medical Purchasing Solutions), NITROGLYCERIN (Medical Purchasing Solutions), NITROGLYCERIN (Mylan Pharmaceuticals), NITROGLYCERIN (Mylan Pharmaceuticals), NITROGLYCERIN (Natco Pharma USA LLC), NITROGLYCERIN (NorthStar RxLLC), NITROGLYCERIN (NuCare Pharmaceuticals), NITROGLYCERIN (NuCare Pharmaceuticals), NITROGLYCERIN (Prasco Laboratories), NITROGLYCERIN (ProPharma Distribution), NITROGLYCERIN (Proficient Rx LP), NITROGLYCERIN (Proficient Rx LP), NITROGLYCERIN (Proficient Rx LP), NITROGLYCERIN (REMEDYREPACK), NITROGLYCERIN (REMEDYREPACK), NITROGLYCERIN (REMEDYREPACK), NITROGLYCERIN (Redpharm Drug), NITROGLYCERIN (Solaris Pharma Corporation), NITROGLYCERIN (Solco Healthcare U.S.), NITROGLYCERIN (Sportpharm), NITROGLYCERIN (Trupharma), NITROGLYCERIN LINGUAL (Allegis Pharmaceuticals), NITROGLYCERIN LINGUAL (HF Acquisition Co LLC), NITROGLYCERIN LINGUAL (HF Acquisition Co LLC), NITROGLYCERIN LINGUAL (Padagis Israel Pharmaceuticals), NITROGLYCERIN TRANSDERMAL INFUSION SYSTEM (Dr. Reddy's Laboratories)

Classification
  Anatomical Therapeutic Chemical (ATC) classification > C CARDIOVASCULAR SYSTEM > C01 CARDIAC THERAPY > C01D VASODILATORS USED IN CARDIAC DISEASES > C01DA Organic nitrates > C01DA02 Glyceryl trinitrate
  Anatomical Therapeutic Chemical (ATC) classification > C CARDIOVASCULAR SYSTEM > C05 VASOPROTECTIVES > C05A AGENTS FOR TREATMENT OF HEMORRHOIDS AND ANAL FISSURES FOR TOPICAL USE > C05AE Muscle relaxants > C05AE01 Glyceryl trinitrate
  USP drug classification > Cardiovascular Agents > Vasodilators > Vasodilators, Direct-acting Arterial/Venous > Nitroglycerin
  Therapeutic category of drugs in Japan > 2  Agents affecting individual organs > 21  Cardiovascular agents > 214  Antihypertensives > 2149  Others
  Therapeutic category of drugs in Japan > 2  Agents affecting individual organs > 21  Cardiovascular agents > 217  Vasodilators > 2171  Coronary dilators
  Drug groups > Cardiovascular agent > DG01657  Nitrovasodilator
  Drug groups > Cardiovascular agent > DG03231  Antihypertensive
  Drug classes > Cardiovascular agent > DG03231  Antihypertensive
  Drugs listed in the Japanese Pharmacopoeia > Chemicals

Comment
  Name previously used: Glyceryl trinitrate
  Organic nitrate
  Nitric oxide donor
  Same as: C07455
  Therapeutic category: 2149 2171
  ATC code: C01DA02 C05AE01
  Product: D00515<JP/US>
  Product (mixture): D05352<JP>

Cross-references
  CAS: 55-63-0
  PubChem: 7847581
  ChEBI: 28787
  PDB-CCD: TNG[PDBj]
  LigandBox: D00515
  NIKKAJI: J4.491A
